brusatol
Rattus norvegicus, Comparative Toxicogenomics Database, MeSH C020237

Interactions in context:
- brusatol inhibits the reaction [zingerone inhibits the reaction [[Cadmium Chloride results in increased abundance of Cadmium] which results in increased expression of BAX mRNA]] (PMID 38595292)
- brusatol inhibits the reaction [zingerone inhibits the reaction [[Cadmium Chloride results in increased abundance of Cadmium] which results in decreased expression of BCL2 mRNA]] (PMID 38595292)
- brusatol inhibits the reaction [zingerone inhibits the reaction [[Cadmium Chloride results in increased abundance of Cadmium] which results in increased cleavage of CASP3 mRNA]] (PMID 38595292)
- brusatol inhibits the reaction [[Cadmium Chloride results in increased abundance of Cadmium] which results in decreased expression of CAT protein] (PMID 34695510)
- brusatol inhibits the reaction [[Cadmium Chloride results in increased abundance of Cadmium] which results in decreased cleavage of CTSB protein] (PMID 34695510)
- brusatol inhibits the reaction [[Cadmium Chloride results in increased abundance of Cadmium] which results in decreased expression of CTSB mRNA] (PMID 34695510)
- brusatol inhibits the reaction [[Cadmium Chloride results in increased abundance of Cadmium] which results in decreased cleavage of CTSD protein] (PMID 34695510)
- brusatol inhibits the reaction [[Cadmium Chloride results in increased abundance of Cadmium] which results in decreased expression of CTSD mRNA] (PMID 34695510)
- brusatol inhibits the reaction [[Cadmium Chloride results in increased abundance of Cadmium] which results in decreased expression of CTSK mRNA] (PMID 34695510)
- brusatol inhibits the reaction [[Cadmium Chloride results in increased abundance of Cadmium] which results in decreased expression of CTSS mRNA] (PMID 34695510)
- brusatol inhibits the reaction [[Cadmium Chloride results in increased abundance of Cadmium] which results in increased expression of HMOX1 protein] (PMID 34695510)
- brusatol inhibits the reaction [zingerone inhibits the reaction [[Cadmium Chloride results in increased abundance of Cadmium] which results in increased expression of ICAM1 protein]] (PMID 38595292)
- brusatol inhibits the reaction [zingerone inhibits the reaction [[Cadmium Chloride results in increased abundance of Cadmium] which results in increased expression of IL6 protein]] (PMID 38595292)
- brusatol inhibits the reaction [[Cadmium Chloride results in increased abundance of Cadmium] which results in decreased expression of KEAP1 protein] (PMID 34695510)
- brusatol inhibits the reaction [[Cadmium Chloride results in increased abundance of Cadmium] which results in decreased expression of LAMP1 protein] (PMID 34695510)
- brusatol inhibits the reaction [[Cadmium Chloride results in increased abundance of Cadmium] which results in decreased expression of LAMP2 protein] (PMID 34695510)
- brusatol inhibits the reaction [[Cadmium Chloride results in increased abundance of Cadmium] which affects the localization of NFE2L2 protein] (PMID 34695510)
- brusatol inhibits the reaction [[Cadmium Chloride results in increased abundance of Cadmium] which results in increased expression of NQO1 protein] (PMID 34695510)
- brusatol inhibits the reaction [[Cadmium Chloride results in increased abundance of Cadmium] which results in increased expression of SQSTM1 protein] (PMID 34695510)
- brusatol inhibits the reaction [zingerone inhibits the reaction [[Cadmium Chloride results in increased abundance of Cadmium] which results in increased expression of TNF protein]] (PMID 38595292)

Effects on cell and tissue processes:
- brusatol inhibits the reaction [[[Cadmium Chloride results in increased abundance of Cadmium] which affects lipid catabolic process] which results in increased abundance of Dizocilpine Maleate], in Serum (PMID 34695510)
- brusatol inhibits the reaction [zingerone inhibits the reaction [[Cadmium Chloride results in increased abundance of Cadmium] which results in increased lipid oxidation]], in Brain, Hippocampus (PMID 38595292)
- brusatol inhibits the reaction [zingerone inhibits the reaction [[Cadmium Chloride results in increased abundance of Cadmium] which results in decreased memory]], in Brain, Hippocampus, Dentate Gyrus (PMID 38595292)
- brusatol inhibits the reaction [zingerone inhibits the reaction [[Cadmium Chloride results in increased abundance of Cadmium] which results in increased negative regulation of glutathione biosynthetic process]], in Brain, Hippocampus (PMID 38595292)
- brusatol inhibits the reaction [zingerone inhibits the reaction [[Cadmium Chloride results in increased abundance of Cadmium] which results in increased negative regulation of superoxide dismutase activity]], in Brain, Hippocampus (PMID 38595292)
- brusatol inhibits the reaction [zingerone inhibits the reaction [[Cadmium Chloride results in increased abundance of Cadmium] which results in increased positive regulation of neuroinflammatory response]], in Brain, Hippocampus (PMID 38595292)
- brusatol inhibits the reaction [zingerone inhibits the reaction [[Cadmium Chloride results in increased abundance of Cadmium] which results in increased positive regulation of reactive oxygen species biosynthetic process]], in Brain, Hippocampus (PMID 38595292)
- brusatol inhibits the reaction [[Cadmium Chloride results in increased abundance of Cadmium] which results in increased protein lipidation], in Kidney Cortex (PMID 34695510)
